Reaction: (6Z,9Z)-octadecadienoate (MNXM58001) + NADPH (MNXM738702) = NADP(+) (MNXM5) + cis-9-octadecenal (MNXM737572) + H2O (WATER)
Not balanced or not checked.
Compounds:
- (6Z,9Z)-octadecadienoate (MNXM58001; chebi:78705), C18H31O2, charge -1, SMILES CCCCCCCC/C=C\C/C=C\CCCCC(=O)[O-]
- NADPH (MNXM738702; chebi:57783), C21H26N7O17P3, charge -4, SMILES NC(=O)C1=CN([C@@H]2O[C@H](COP(=O)([O-])OP(=O)([O-])OC[C@H]3O[C@@H](N4C=NC5=C4N=CN=C5N)[C@H](OP(=O)([O-])[O-])[C@@H]3O)[C@@H](O)[C@H]2O)C=CC1
- NADP(+) (MNXM5; chebi:58349), C21H25N7O17P3, charge -3, SMILES NC(=O)C1=CC=C[N+]([C@@H]2O[C@H](COP(=O)([O-])OP(=O)([O-])OC[C@H]3O[C@@H](N4C=NC5=C4N=CN=C5N)[C@H](OP(=O)([O-])[O-])[C@@H]3O)[C@@H](O)[C@H]2O)=C1
- cis-9-octadecenal (MNXM737572; metacycM:CPD-12667), C18H34O, charge 0, SMILES CCCCCCCC/C=C\CCCCCCCC=O
- H2O (WATER; mnx:WATER), H2O, charge 0, SMILES [H]O[H]

The same reaction in each source database:
- ModelSEED: H2O + NADP + 9-octadecenal = NADPH + 4 H+ + 6,9-linoleate

Names: aldehyde dehydrogenase [NAD(P)+]; ALDEHYDE-DEHYDROGENASE-NADORNOP+-RXN.c.metaexp.CPD-12667_CPD-8478_NADP_NADPH; ALDH; aldehyde:NAD(P)+ oxidoreductase; aldehyde dehydrogenase [NAD(P)(+)]
EC numbers: 1.2.1.5 (aldehyde dehydrogenase [NAD(P)(+)])
Source identifiers: ModelSEED rxn36466
MetaNetX MNXR181783
